Drug group: Vecabrutinib
KEGG drug group DG03023

[Class]
- Antineoplastic
- DG01918  Tyrosine kinase inhibitor
- DG02022  BTK inhibitor

[Members]
- D11428  Vecabrutinib (USAN/INN)
- D11502  Vecabrutinib succinate (USAN)
